Organism: Lactococcus lactis subsp. lactis (strain IL1403) (Streptococcus lactis)

Member: Galactokinase, gene galK (LL1983), UniProt Q9R7D7, EC 2.7.1.6
  alpha-D-galactose + ATP = alpha-D-galactose 1-phosphate + ADP + H(+) [RHEA:13553]
  Location: Cytoplasm
  Function: Catalyzes the transfer of the gamma-phosphate of ATP to D-galactose to form alpha-D-galactose-1-phosphate (Gal-1-P).
  Evidence for the pathway: by sequence model
Member: Galactose-1-phosphate uridylyltransferase, gene galT (LL1982), UniProt Q9CE63, EC 2.7.7.12
  alpha-D-galactose 1-phosphate + UDP-alpha-D-glucose = alpha-D-glucose 1-phosphate + UDP-alpha-D-galactose [RHEA:13989]
  Location: Cytoplasm

Pathway: galactose metabolism (carbohydrate metabolism) in Lactococcus lactis subsp. lactis (strain IL1403) (Streptococcus lactis).
